Regulated entity: UBE4B
Type: protein
Organism: Homo sapiens
Identifier: O95155
Protein name: Ubiquitin conjugation factor E4 B

Curated causal relations that act on it:
- Ub:E2 (complex: E2 conjugating enzyme, Ubiquitin) up-regulates the activity of UBE4B by ubiquitination.
  Evidence (PMID 34199813; Homo sapiens): The ubiquitination process is mediated sequentially by three classes of enzymes consisting of a Ub-activating enzyme E1, a Ub-conjugating enzyme E2, and a Ub ligase E3. Ub is first activated by E1 in an adenosine 5′-triphosphate (ATP)-dependent manner t